Type: complex
Organism: Homo sapiens

Curated causal relations that act on it:
RRM1 (Ribonucleoside-diphosphate reductase large subunit) is a component of [this complex].
  Evidence (PMID 14583450; Homo sapiens): [this complex] (RR) is responsible for the de novo conversion of the ribonucleoside diphosphates to deoxyribonucleoside diphosphates, which are essential for DNA synthesis and repair.RR consists of two subunits, hRRM1 and hRRM2.

RRM2 (Ribonucleoside-diphosphate reductase subunit M2) is a component of [this complex].
  Evidence (PMID 14583450; Homo sapiens): [this complex] (RR) is responsible for the de novo conversion of the ribonucleoside diphosphates to deoxyribonucleoside diphosphates, which are essential for DNA synthesis and repair.RR consists of two subunits, hRRM1 and hRRM2.

Regulated entity: Ribonucleotide reductase
Identifier: SIGNOR-C233
Members: RRM1, RRM2